Pathway: IMP biosynthesis via de novo pathway
Organism: Bacillus pumilus (strain SAFR-032)

Class: Purine metabolism

Sub-pathway: 5-amino-1-(5-phospho-D-ribosyl)imidazole from N(2)-formyl-N(1)-(5-phospho-D-ribosyl)glycinamide
Step 1 of 2: Phosphoribosylformylglycinamidine synthase subunit PurL, gene purL (BPUM_0602), UniProt A8FAM7, EC 6.3.5.3
  N(2)-formyl-N(1)-(5-phospho-beta-D-ribosyl)glycinamide + L-glutamine + ATP + H2O = 2-formamido-N(1)-(5-O-phospho-beta-D-ribosyl)acetamidine + L-glutamate + ADP + phosphate + H(+) [RHEA:17129]
  Location: Cytoplasm
  Function: Part of the phosphoribosylformylglycinamidine synthase complex involved in the purines biosynthetic pathway. Catalyzes the ATP-dependent conversion of formylglycinamide ribonucleotide (FGAR) and glutamine to yield formylglycinamidine ribonucleotide (FGAM) and glutamate. The FGAM synthase complex is composed of three subunits. PurQ produces an ammonia molecule by converting glutamine to glutamate. PurL transfers the ammonia molecule to FGAR to form FGAM in an ATP-dependent manner. PurS interacts with PurQ and PurL and is thought to assist in the transfer of the ammonia molecule from PurQ to PurL.
  Evidence for the pathway: by sequence model
Step 1 of 2: Phosphoribosylformylglycinamidine synthase subunit PurQ, gene purQ (BPUM_0601), UniProt A8FAM6, EC 6.3.5.3, 3.5.1.2
  N(2)-formyl-N(1)-(5-phospho-beta-D-ribosyl)glycinamide + L-glutamine + ATP + H2O = 2-formamido-N(1)-(5-O-phospho-beta-D-ribosyl)acetamidine + L-glutamate + ADP + phosphate + H(+) [RHEA:17129]
  L-glutamine + H2O = L-glutamate + NH4(+) [RHEA:15889]
  Location: Cytoplasm
  Function: Part of the phosphoribosylformylglycinamidine synthase complex involved in the purines biosynthetic pathway. Catalyzes the ATP-dependent conversion of formylglycinamide ribonucleotide (FGAR) and glutamine to yield formylglycinamidine ribonucleotide (FGAM) and glutamate. The FGAM synthase complex is composed of three subunits. PurQ produces an ammonia molecule by converting glutamine to glutamate. PurL transfers the ammonia molecule to FGAR to form FGAM in an ATP-dependent manner. PurS interacts with PurQ and PurL and is thought to assist in the transfer of the ammonia molecule from PurQ to PurL.
  Evidence for the pathway: by sequence model
Step 2 of 2: Phosphoribosylformylglycinamidine cyclo-ligase, gene purM (BPUM_0604), UniProt A8FAM9, EC 6.3.3.1
  2-formamido-N(1)-(5-O-phospho-beta-D-ribosyl)acetamidine + ATP = 5-amino-1-(5-phospho-beta-D-ribosyl)imidazole + ADP + phosphate + H(+) [RHEA:23032]
  Location: Cytoplasm
  Evidence for the pathway: by sequence model
